Organism: Homo sapiens
Source: miRTarBase
Content: experimentally tested microRNA to target interactions; genes are those of the organism named

Repressed targets with strong evidence (1):
- PTEN (phosphatase and tensin homolog): Luciferase reporter assay, RNA-seq, qRT-PCR, Western blotting; PMID 33653966

Weak evidence from HITS-CLIP, PMID 19536157 (5):
- CSNK1A1 (casein kinase 1 alpha 1)
- DIP2A (DIP2 acetate--CoA ligase A)
- PDE4DIP (phosphodiesterase 4D interacting protein)
- POLR2E (RNA polymerase II, I and III subunit E)
- PRKX (protein kinase cAMP-dependent X-linked catalytic subunit)

Weak evidence from HITS-CLIP, PMID 23313552 (6):
UBE2H, PLAC8, HYCC2, CEMIP2, ACBD5, MTMR12

Weak evidence from HITS-CLIP, PMID 23824327 (58):
- ADM2 (adrenomedullin 2)
- AGTPBP1 (ATP/GTP binding carboxypeptidase 1)
- AKIRIN1 (akirin 1)
- ALDH6A1 (aldehyde dehydrogenase 6 family member A1)
- AQR (aquarius intron-binding spliceosomal factor)
- ARHGEF39 (Rho guanine nucleotide exchange factor 39)
- ASXL3 (ASXL transcriptional regulator 3)
- BMPR1A (bone morphogenetic protein receptor type 1A)
- C1orf50 (chromosome 1 open reading frame 50)
- CDK9 (cyclin dependent kinase 9)
- DCP1A (decapping mRNA 1A)
- DNAAF10 (dynein axonemal assembly factor 10)
- EFCAB14 (EF-hand calcium binding domain 14)
- FAM177A1 (family with sequence similarity 177 member A1)
- FAXC (failed axon connections homolog, metaxin like GST domain containing)
- FKTN (fukutin)
- FMC1-LUC7L2 (FMC1-LUC7L2 readthrough)
- FPR1 (formyl peptide receptor 1)
- GLTP (glycolipid transfer protein)
- HPSE (heparanase)
- HSPD1 (heat shock protein family D (Hsp60) member 1)
- KDELR1 (KDEL endoplasmic reticulum protein retention receptor 1)
- LRRC27 (leucine rich repeat containing 27)
- LUC7L2 (LUC7 like 2, pre-mRNA splicing factor)
- MCM8 (minichromosome maintenance 8 homologous recombination repair factor)
- MICA (MHC class I polypeptide-related sequence A)
- MTA3 (metastasis associated 1 family member 3)
- MYOZ3 (myozenin 3)
- NUS1 (NUS1 dehydrodolichyl diphosphate synthase subunit)
- NWD1 (NACHT and WD repeat domain containing 1)
- OCIAD2 (OCIA domain containing 2)
- ORC6 (origin recognition complex subunit 6)
- PDE12 (phosphodiesterase 12)
- PDE4C (phosphodiesterase 4C)
- PHAX (phosphorylated adaptor for RNA export)
- PNPLA3 (patatin like domain 3, 1-acylglycerol-3-phosphate O-acyltransferase)
- RBM48 (RNA binding motif protein 48)
- RGS17 (regulator of G protein signaling 17)
- RHCG (Rh family C glycoprotein)
- RNF11 (ring finger protein 11)
- RNF216 (ring finger protein 216)
- RPL37 (ribosomal protein L37)
- SEPTIN14 (septin 14)
- SLC31A1 (solute carrier family 31 member 1)
- SLC35B3 (solute carrier family 35 member B3)
- SLFN13 (schlafen family member 13)
- SSBP2 (single stranded DNA binding protein 2)
- SSR1 (signal sequence receptor subunit 1)
- SSR3 (signal sequence receptor subunit 3)
- TIMM29 (translocase of inner mitochondrial membrane 29)
- TIPE1 (TNF alpha induced protein 8 like 1)
- TTLL12 (tubulin tyrosine ligase like 12)
- TUBGCP5 (tubulin gamma complex component 5)
- UGGT1 (UDP-glucose glycoprotein glucosyltransferase 1)
- ZKSCAN1 (zinc finger with KRAB and SCAN domains 1)
- ZNF347 (zinc finger protein 347)
- ZNF566 (zinc finger protein 566)
- ZNF860 (zinc finger protein 860)

Weak evidence from HITS-CLIP, PMID 27418678 (4):
- ZNF134 (zinc finger protein 134)
- MFHAS1 (multifunctional ROCO family signaling regulator 1)
- TNFSF10 (TNF superfamily member 10)
- EP300 (EP300 lysine acetyltransferase)

Weak evidence from HITS-CLIP, PMID 28735896 (1):
PCK1

Weak evidence from PAR-CLIP, HITS-CLIP, PMID 21572407 (1):
UBR3

Weak evidence from PAR-CLIP, PMID 20371350 (16):
- ARF1 (ARF GTPase 1)
- ATP2B1 (ATPase plasma membrane Ca2+ transporting 1)
- BMAL2 (basic helix-loop-helix ARNT like 2)
- BMP2K (BMP2 inducible kinase)
- CDV3 (CDV3 homolog)
- CSTF2 (cleavage stimulation factor subunit 2)
- HAUS8 (HAUS augmin like complex subunit 8)
- NSA2 (NSA2 ribosome biogenesis factor)
- SDE2 (spliceosome associated SDE2)
- SMIM9 (small integral membrane protein 9)
- STRADB (STE20 related adaptor beta)
- TBC1D13 (TBC1 domain family member 13)
- TMEM254 (transmembrane protein 254)
- TSHZ1 (teashirt zinc finger homeobox 1)
- WNK1 (WNK lysine deficient protein kinase 1)
- ZDHHC18 (zDHHC palmitoyltransferase 18)

Weak evidence from PAR-CLIP, PMID 21572407 (22):
KIAA0408 MTCL3 EPB41L3 SLC5A3 PPP1R15B GSK3B PDCD10 ZBTB24 FAABTP VANGL2 ALG1 ZNF608 TUB RHOQ DDX3X SFPQ CHAC1 TSC22D2 MAN2A1 PHAF1 ZNF410 SLC25A36

Weak evidence from PAR-CLIP, PMID 22012620 (9):
- LRRTM4 (leucine rich repeat transmembrane neuronal 4)
- MAD2L1 (mitotic arrest deficient 2 like 1)
- KMT5A (lysine methyltransferase 5A)
- GALNT3 (polypeptide N-acetylgalactosaminyltransferase 3)
- ZNF451 (zinc finger protein 451)
- TOB1 (transducer of ERBB2, 1)
- MAP1B (microtubule associated protein 1B)
- B3GALT5 (beta-1,3-galactosyltransferase 5)
- PPP2R5D (protein phosphatase 2 regulatory subunit B'delta)

Weak evidence from PAR-CLIP, PMID 22100165 (5):
OTUD4, ZNF772, MAPK6, NUFIP2, ARMH4

Weak evidence from PAR-CLIP, PMID 23446348 (8):
NABP1, E2F7, DEPDC1, ZBTB18, BRCA1, TNRC6B, PMAIP1, CCND2

Weak evidence from PAR-CLIP, PMID 23592263 (28):
- ADM (adrenomedullin)
- TAF13 (TATA-box binding protein associated factor 13)
- CTNS (cystinosin, lysosomal cystine transporter)
- LOXL2 (lysyl oxidase like 2)
- TNRC6A (trinucleotide repeat containing adaptor 6A)
- CES2 (carboxylesterase 2)
- GTF2A1 (general transcription factor IIA subunit 1)
- TMTC3 (transmembrane O-mannosyltransferase targeting cadherins 3)
- ZNF426 (zinc finger protein 426)
- TET3 (tet methylcytosine dioxygenase 3)
- EDEM3 (ER degradation enhancing alpha-mannosidase like protein 3)
- MDM2 (MDM2 proto-oncogene)
- CKS2 (CDC28 protein kinase regulatory subunit 2)
- PSAT1 (phosphoserine aminotransferase 1)
- KLHL15 (kelch like family member 15)
- UQCR11 (ubiquinol-cytochrome c reductase, complex III subunit XI)
- ETF1 (eukaryotic translation termination factor 1)
- CD55 (CD55 molecule (Cromer blood group))
- SACS (sacsin molecular chaperone)
- ZBTB45 (zinc finger and BTB domain containing 45)
- CREBRF (CREB3 regulatory factor)
- BLOC1S2 (biogenesis of lysosomal organelles complex 1 subunit 2)
- AGPAT5 (1-acylglycerol-3-phosphate O-acyltransferase 5)
- SERP1 (stress associated endoplasmic reticulum protein 1)
- UBN2 (ubinuclein 2)
- SLC26A2 (solute carrier family 26 member 2)
- DDIT4 (DNA damage inducible transcript 4)
- KPNA2 (karyopherin subunit alpha 2)

Weak evidence from PAR-CLIP, PMID 24398324 (8):
ADAM17 CHEK2 CREBZF FRAT2 MAT2A MTDH RNF6 ZNF664

Weak evidence from PAR-CLIP, PMID 26701625 (4):
- NIP7 (nucleolar pre-rRNA processing protein NIP7)
- PHLDA1 (pleckstrin homology like domain family A member 1)
- ADGRG7 (adhesion G protein-coupled receptor G7)
- HSPA8 (heat shock protein family A (Hsp70) member 8)

Weak evidence from PAR-CLIP, PMID 27292025 (15):
C3, CAPZA1, EID2B, GRK2, ITGA2, KIF3A, METTL2B, MINDY1, NUP42, RABGAP1L, RABL3, RRP36, TMEM154, TPMT, ZNF669

microRNA: hsa-miR-4465
